Organism: Saccharomyces cerevisiae S288C
Source: YHTP2008, clusters from affinity purification and mass spectrometry

Subunits:
ECM30
UBP15

Complex: High-throughput cluster 379